# AS99
Type: synthetic organic

Targets:
1. A1 receptor [ADORA1] (antagonist; pKi 6.1; human; PMID 16219300)
2. A2B receptor [ADORA2B] (antagonist; pKi 8.4; human; PMID 16219300)